MNXR205695: reaction in the MetaNetX namespace

Reaction: ADP-beta-D-ribose + Protein-L-Arginine = N(omega)-(ADP-D-ribosyl)-L-arginine
Not balanced or not checked.
Compounds:
- ADP-beta-D-ribose (MNXM1104545; chebi:191409), C15H23N5O14P2, charge 0, SMILES NC1=C2N=CN([C@@H]3O[C@H](COP(=O)(O)OP(=O)(O)OC[C@H]4O[C@@H](O)[C@H](O)[C@@H]4O)[C@@H](O)[C@H]3O)C2=NC=N1
- Protein-L-Arginine (MNXM1563713; vmhM:M00197), C7H13N5O2*2, charge 0, SMILES [*]NC(=O)[C@H](CCCN/C(N)=N/[H])NC([*])=O
- N(omega)-(ADP-D-ribosyl)-L-arginine (MNXM3308; chebi:60267), C21H34N9O15P2, charge -1, SMILES NC1=NC=NC2=C1N=CN2[C@@H]1O[C@H](COP(=O)([O-])OP(=O)([O-])OC[C@H]2O[C@H](NC(=[NH2+])NCCC[C@H]([NH3+])C(=O)[O-])[C@H](O)[C@@H]2O)[C@@H](O)[C@H]1O

The same reaction in each source database:
- VMH HMR_7625: N(Omega)-(Adenosine-5-Diphosphate-D-Ribosyl)-L-Arginine => h + ADPribose + Protein-L-Arginine
